EC 2.1.1.155: kaempferol 4'-O-methyltransferase

Other names: F 4'-OMT; S-adenosyl-L-methionine:flavonoid 4'-O-methyltransferase
Class: Transferases (EC 2.-.-.-) > Transferring one-carbon groups (EC 2.1.-.-) > Methyltransferases (EC 2.1.1.-)
Reaction catalysed:
- kaempferol + S-adenosyl-L-methionine = kaempferide + S-adenosyl-L-homocysteine + H(+)
Rhea reactions: kaempferol + S-adenosyl-L-methionine = kaempferide + S-adenosyl-L-homocysteine + H(+) (RHEA:15105)
Comments:
- The enzyme acts on the hydroxy group in the 4'-position of some flavones, flavanones and isoflavones.
- Kaempferol, apigenin and kaempferol triglucoside are substrates, as is genistein, which reacts more slowly.
- Compounds with an hydroxy group in the 3' and 4' positions, such as quercetin and eriodictyol, do not act as substrates.
- Similar to EC 2.1.1.75 and EC 2.1.1.83.
Pathways recorded on its proteins:
- Flavonoid metabolism (3)

Swiss-Prot proteins (3 in 3 organisms):
- Mentha piperita (Peppermint) (Mentha aquatica x Mentha spicata): OMT4 (Q6VMV8)
- Solanum habrochaites (Wild tomato) (Lycopersicon hirsutum): MOMT2 (F2YTN5)
- Solanum lycopersicum (Tomato) (Lycopersicon esculentum): MOMT2 (A0A3Q7GYG2)
